N-(2-methyl-3-(4-(4-(4-(trifluoromethoxy)benzyloxy)piperidin-1-yl)-1,3,5-triazin-2-ylamino)phenyl)acetamide
Homo sapiens, Comparative Toxicogenomics Database, MeSH C561228

N-(2-methyl-3-(4-(4-(4-(trifluoromethoxy)benzyloxy)piperidin-1-yl)-1,3,5-triazin-2-ylamino)phenyl)acetamide results in decreased activity of protein:
- SCN3A, SCN4A, SCN9A (PMID 21634377)
